Pilomatricoma
KEGG disease H00947
Also called: Epithelioma calcificans of Malherbe
Category: Neoplasm

Pilomatricoma is a benign cutaneous tumor of follicular structures. It occurs either in isolation or in conjunction with other symptoms such as myotonic dystrophy and Rubenstein-Taybi syndrome. The histologic appearance of the tumor is characterized by cells resembling those of the hair follicle matrix and sometimes show differentiation toward the follicular infundibulum and surrounding sheath.

[Genes]
CTNNB1 (catenin beta 1)

[Pathways]
Hippo signaling pathway (hsa04390)
Adherens junction (hsa04520)
Thyroid hormone signaling pathway (hsa04919)
Melanogenesis (hsa04916)
Signaling pathways regulating pluripotency of stem cells (hsa04550)
Focal adhesion (hsa04510)
Wnt signaling pathway (hsa04310)
Cadherin signaling (hsa04519)

[Networks]
Cadherin signaling (nt06549)

[Classification]
Human diseases in ICD-11 classification > 02 Neoplasms > Benign neoplasms, except of lymphoid, haematopoietic, central nervous system or related tissues > Benign neoplasms except of mesenchymal origin > Benign cutaneous neoplasms > 2F22  Benign neoplasms of epidermal appendages
Pathway-based classification of diseases > Cellular process > nt06549  Cadherin signaling

[Cross-references]
ICD-11: 2F22
MeSH: D018296
OMIM: 132600

[References]
Tsao H. Genetics of nonmelanoma skin cancer. Arch Dermatol 137:1486-92 (2001) PMID:11708952 [description]
Chan EF et al. A common human skin tumour is caused by activating mutations in beta-catenin. Nat Genet 21:410-3 (1999) PMID:10192393 [description, gene]
Lazar AJ et al. Pilomatrix carcinomas contain mutations in CTNNB1, the gene encoding beta-catenin. J Cutan Pathol 32:148-57 (2005) PMID:15606674 [description, gene]
